Organism: Rattus norvegicus
Source: iPTMnet
Note: the organism is that of the substrates

Substrates (phosphorylation sites) (2):
- Myl12b (myosin light chain 12B): S20 (UniProt); T19 (UniProt); PMID 11384979
- Myl9 (myosin light chain 9): S20 (UniProt); PMID 8702756

Enzyme: MLCK
